# yecN-cmoAB

Organism: Escherichia coli K-12 MG1655
Source: RegulonDB 14.5
Location: 1952266-1954413, forward strand
Promoter sequences: the transcription start is the capital letter

Genes in order:
1. yecN (b1869): MAPEG family inner membrane protein YecN
2. cmoA (b1870): carboxy-S-adenosyl-L-methionine synthase
3. cmoB (b1871): tRNA U34 carboxymethyltransferase

Transcription units:
- yecN, cmoA, cmoB. Weak evidence.
